Carbon Monoxide and Nitric Oxide as Examples of the Youngest Class of Transmitters
Carbon Monoxide and Nitric Oxide as Examples of the Youngest Class of Transmitters. Alicja Nowaczyk, et al. Int J Mol Sci. 2021 Jun;22(11):6029. PMC8199767, F2

Schematic illustration of endogenous CO synthesis by heme oxygenase (HO) and the subsequent cyclic guanosine monophosphate (cGMP) signaling cascade reaction []. Solid lines represent metabolic routes or subgroupings. Dashed lines represent main functional consequences: stimulation (green line); inhibition (red line). Exceptions exist for the depicted functional consequences. Soluble guanylate cyclase (sGC), calcium signaled potassium channels (KCa), and p38 mitogen activated protein kinases (p38 MAPK) together with inhibitors cytochrome P450 (CYP450), c-Jun N-terminal kinase (JNK) and the extracellular signal-regulated kinase (ERK1/2) pathway.

Automatic matches of the figure's words to Homo sapiens gene names (unchecked): CSN3, SGCB, GUCY1A2, GUCY1A1, GUCY1B1, GUCY1B2, MAPK1, MAPK3, MAPK11, MAPK12, MAPK13, MAPK14, MAPK8, MAPK9, MAPK10, CRK, AIMP2, GRAP2, AHSA1, POLDIP2, PPIG, CYP17A1, CYP19A1, CYP20A1, CYP21A2, CYP24A1, CYP39A1, TBXAS1, CYP46A1, CYP51A1, CYP1A1, CYP1A2, CYP1B1, CYP11A1, CYP11B1, CYP11B2, CYP2A13, CYP2A6, CYP2A7, CYP2B6, CYP2C18, CYP2C19, CYP2C8, CYP2C9, CYP2D6, CYP2D7, CYP2E1, CYP2F1, CYP2J2, CYP2R1, CYP2S1, CYP2U1, CYP2W1, CYP26A1, CYP26B1, CYP26C1, CYP27A1, CYP27B1, CYP27C1, CYP3A4, CYP3A43, CYP3A5, CYP3A7, CYP4A11, CYP4A22, CYP4B1, CYP4F11, CYP4F12, CYP4F2, CYP4F22, CYP4F3, CYP4F8, CYP4V2, CYP4X1, CYP4Z1, CYP7A1, CYP7B1, CYP8B1, PTGIS
